Reaction: Glucose 1-phosphate <-> Glucose 6-phosphate (SABIO-RK)

Homo sapiens: phosphoglucomutase (EC 5.4.2.2).
  - Glucose 1-phosphate => Glucose 6-phosphate; rate law Inhibition; pH 8, 37 °C; Ki(2,3-Bisphosphoglycerate) 8e-05 M, concentration(Glucose 1-phosphate) 0.002 M, concentration(Mg2+) 0.005 M, concentration(Glucose 1,6-bisphosphate) 0.00015 M
Homo sapiens: phosphoglucomutase (EC 5.4.2.2), PGM1 (P36871). Source: Isoenzymes of phosphoglucomutase from human red blood cells: isolation and kinetic properties (PMID 2533352).
  - Glucose 1-phosphate => Glucose 6-phosphate; tissue erythrocyte; cofactor Mg2+, Glucose 1,6-bisphosphate; rate law Ping Pong; pH 8, 37 °C; Km(Mg2+) 2e-05 M, concentration(Mg2+) 0.005 M, concentration(Glucose 1-phosphate) 0.002 M, concentration(Glucose 1,6-bisphosphate) 0.00015 M, Km(Glucose 1-phosphate) 8.3e-05 M, Km(Glucose 1,6-bisphosphate) 7.7e-07 M
  - Glucose 1-phosphate => Glucose 6-phosphate; tissue erythrocyte; inhibited by Fructose bisphosphate; cofactor Glucose 1,6-bisphosphate, Mg2+; rate law Inhibition; pH 8, 37 °C; concentration(Mg2+) 0.005 M, concentration(Glucose 1,6-bisphosphate) 0.00015 M, Ki(Fructose bisphosphate) 9.2e-05 M, concentration(Glucose 1-phosphate) 0.002 M
  - Glucose 1-phosphate => Glucose 6-phosphate; tissue erythrocyte; cofactor Glucose 1,6-bisphosphate, Mg2+; rate law Ping Pong; pH 8, 37 °C; Km(Glucose 1,6-bisphosphate) 1.05e-06 M, Km(Mg2+) 2e-05 M, Km(Glucose 1-phosphate) 8.05e-05 M, concentration(Mg2+) 0.005 M, concentration(Glucose 1-phosphate) 0.002 M, concentration(Glucose 1,6-bisphosphate) 0.00015 M
  - Glucose 1-phosphate => Glucose 6-phosphate; tissue erythrocyte; inhibited by 2,3-Bisphosphoglycerate; cofactor Mg2+, Glucose 1,6-bisphosphate; rate law Inhibition; pH 8, 37 °C; concentration(Glucose 1,6-bisphosphate) 0.00015 M, Ki(2,3-Bisphosphoglycerate) 9e-05 M, concentration(Mg2+) 0.005 M, concentration(Glucose 1-phosphate) 0.002 M
  - Glucose 1-phosphate => Glucose 6-phosphate; tissue erythrocyte; inhibited by Fructose bisphosphate; cofactor Mg2+, Glucose 1,6-bisphosphate; rate law Inhibition; pH 8, 37 °C; concentration(Mg2+) 0.005 M, concentration(Glucose 1-phosphate) 0.002 M, Ki(Fructose bisphosphate) 9.5e-05 M, concentration(Glucose 1,6-bisphosphate) 0.00015 M
Homo sapiens: phosphoglucomutase (EC 5.4.2.2), PGM2L1 (Q6PCE3). Source: Molecular identification of mammalian phosphopentomutase and glucose-1,6-bisphosphate synthase, two members of the alpha-D-phosphohexomutase family (PMID 17804405).
  - Glucose 1-phosphate => Glucose 6-phosphate; cofactor Glucose 1,6-bisphosphate; recombinant; pH 7.4, 30 °C; concentration(Glucose 1,6-bisphosphate) 5e-06 M, concentration(unknown compound) 0.0024 mg/ml, Vmax 1.45e-05 ± 1.5e-06 mol s^-1 g^-1, Km(Glucose 1-phosphate) 2.07e-05 ± 1.3e-06 M, kcat/Km(Glucose 1-phosphate) 5.1e+04 ± 3000 M^-1 s^-1
  - Glucose 1-phosphate => Glucose 6-phosphate; cofactor Glucose 1,6-bisphosphate; concentration(Glucose 1-phosphate) 2e-05 M, EC50(Glucose 1,6-bisphosphate) 1.15e-06 M
  - Glucose 1-phosphate => Glucose 6-phosphate; cofactor Glucose 1,6-bisphosphate; EC50(Glucose 1,6-bisphosphate) 1.15e-06 M, concentration(Glucose 1-phosphate) 0.0002 M
Homo sapiens: phosphoglucomutase (EC 5.4.2.2), PGM2 (Q96G03). Source: Molecular identification of mammalian phosphopentomutase and glucose-1,6-bisphosphate synthase, two members of the alpha-D-phosphohexomutase family (PMID 17804405).
  - Glucose 1-phosphate => Glucose 6-phosphate; cofactor Glucose 1,6-bisphosphate; recombinant; pH 7.4, 30 °C; Vmax 0.00038 ± 1e-05 mol s^-1 g^-1, concentration(unknown compound) 0.00015 mg/ml, concentration(Glucose 1,6-bisphosphate) 5e-06 M, Km(Glucose 1-phosphate) 0.000114 ± 3.1e-06 M, kcat/Km(Glucose 1-phosphate) 2.3e+05 ± 1e+04 M^-1 s^-1
  - Glucose 1-phosphate => Glucose 6-phosphate; cofactor Glucose 1,6-bisphosphate; EC50(Glucose 1,6-bisphosphate) 1.6e-07 M, concentration(Glucose 1-phosphate) 0.0001 M
  - Glucose 1-phosphate => Glucose 6-phosphate; cofactor Glucose 1,6-bisphosphate; concentration(Glucose 1-phosphate) 0.0005 M, EC50(Glucose 1,6-bisphosphate) 1.8e-07 M
Homo sapiens: phosphoglucomutase (EC 5.4.2.2), PGM2 (Q96G03). Source: Isoenzymes of phosphoglucomutase from human red blood cells: isolation and kinetic properties (PMID 2533352).
  - Glucose 1-phosphate => Glucose 6-phosphate; tissue erythrocyte; cofactor Mg2+, Glucose 1,6-bisphosphate; rate law Ping Pong; pH 8, 37 °C; concentration(Mg2+) 0.005 M, Km(Glucose 1,6-bisphosphate) 1.43e-06 M, concentration(Glucose 1-phosphate) 0.002 M, Km(Glucose 1-phosphate) 5.7e-05 M, Km(Mg2+) 2e-05 M, concentration(Glucose 1,6-bisphosphate) 0.00015 M
  - Glucose 1-phosphate => Glucose 6-phosphate; tissue erythrocyte; inhibited by 2,3-Bisphosphoglycerate; cofactor Mg2+, Glucose 1,6-bisphosphate; rate law Inhibition; pH 8, 37 °C; Ki(2,3-Bisphosphoglycerate) 3e-05 M, concentration(Glucose 1,6-bisphosphate) 0.00015 M, concentration(Glucose 1-phosphate) 0.002 M, concentration(Mg2+) 0.005 M
  - Glucose 1-phosphate => Glucose 6-phosphate; tissue erythrocyte; inhibited by Fructose-1,6-bisphosphatase; cofactor Glucose 1,6-bisphosphate, Mg2+; rate law Inhibition; pH 8, 37 °C; Ki(Fructose-1,6-bisphosphatase) 7e-05 M, concentration(Glucose 1-phosphate) 0.002 M, concentration(Glucose 1,6-bisphosphate) 0.00015 M, concentration(Mg2+) 0.005 M
  - Glucose 1-phosphate => Glucose 6-phosphate; tissue erythrocyte; cofactor Glucose 1,6-bisphosphate, Mg2+; rate law Ping Pong; pH 8, 37 °C; concentration(Glucose 1-phosphate) 0.002 M, Km(Glucose 1,6-bisphosphate) 1.57e-06 M, concentration(Mg2+) 0.005 M, Km(Glucose 1-phosphate) 6.08e-05 M, Km(Mg2+) 2e-05 M, concentration(Glucose 1,6-bisphosphate) 0.00015 M
  - Glucose 1-phosphate => Glucose 6-phosphate; tissue erythrocyte; inhibited by 2,3-Bisphosphoglycerate; cofactor Glucose 1,6-bisphosphate, Mg2+; rate law Inhibition; pH 8, 37 °C; concentration(Mg2+) 0.005 M, Ki(2,3-Bisphosphoglycerate) 4.5e-05 M, concentration(Glucose 1-phosphate) 0.002 M, concentration(Glucose 1,6-bisphosphate) 0.00015 M
  - Glucose 1-phosphate => Glucose 6-phosphate; tissue erythrocyte; inhibited by Fructose-1,6-bisphosphatase; cofactor Glucose 1,6-bisphosphate, Mg2+; rate law Inhibition; pH 8, 37 °C; Ki(Fructose-1,6-bisphosphatase) 6.5e-05 M, concentration(Glucose 1,6-bisphosphate) 0.00015 M, concentration(Glucose 1-phosphate) 0.002 M, concentration(Mg2+) 0.005 M
Saccharomyces cerevisiae: phosphoglucomutase (EC 5.4.2.2).
  - Glucose 6-phosphate => Glucose 1-phosphate; Vmax 0.0001276 M s^-1, Km(Glucose 6-phosphate) 5e-05 M, Km(Glucose 1-phosphate) 2.3e-05 M, concentration(Glucose 6-phosphate) 0.0007725 M, concentration(Glucose 1-phosphate) 0.0005392 M, Keq 0.1667
Saccharomyces cerevisiae: phosphoglucomutase (EC 5.4.2.2). Source: Purification and properties of phosphoglucomutase from Fleischmann's yeast (PMID 1100398).
  - Glucose 1-phosphate => Glucose 6-phosphate; activated by Glucose 1,6-bisphosphate; cofactor Mg2+; rate law Ping Pong; pH 7.4, 23 °C; concentration(Mg2+) 0.001 M, Km(Glucose 1-phosphate) 2.5e-05 M, concentration(Glucose 1-phosphate) 1e-07 to 5e-07 M, concentration(Glucose 1,6-bisphosphate) 1e-06 to 5e-06 M
  - Glucose 1-phosphate => Glucose 6-phosphate; activated by Glucose 1,6-bisphosphate; cofactor Mg2+; rate law Ping Pong; pH 7.4, 25 °C; concentration(Glucose 1,6-bisphosphate) 1e-06 to 5e-06 M, Km(Glucose 1-phosphate) 3e-05 M, concentration(Mg2+) 0.001 M, concentration(Glucose 1-phosphate) 1e-07 to 5e-07 M
  - Glucose 1-phosphate => Glucose 6-phosphate; activated by Glucose 1,6-bisphosphate; cofactor Mg2+; rate law Ping Pong; pH 7.4, 25 °C; Km(Glucose 1-phosphate) 2.23e-05 M, concentration(Mg2+) 0.005 M, concentration(Glucose 1,6-bisphosphate) 1e-06 to 5e-06 M, concentration(Glucose 1-phosphate) 1e-07 to 5e-07 M
  - Glucose 1-phosphate => Glucose 6-phosphate; activated by Glucose 1,6-bisphosphate; cofactor Mg2+; rate law Ping Pong; pH 7.4, 30 °C; concentration(Glucose 1,6-bisphosphate) 2e-07 to 5e-06 M, concentration(Glucose 1-phosphate) 8e-06 to 0.0001 M, concentration(Mg2+) 0.001 M, Km(Glucose 1-phosphate) 2.05e-05 M
  - Glucose 1-phosphate => Glucose 6-phosphate; activated by Glucose 1,6-bisphosphate; cofactor Mg2+; rate law Ping Pong; pH 7.4, 30 °C; Km(Glucose 1-phosphate) 1.92e-05 M, concentration(Mg2+) 0.001 M, concentration(Glucose 1-phosphate) 8e-06 to 0.0001 M, concentration(Glucose 1,6-bisphosphate) 2e-07 to 5e-06 M
  - Glucose 1-phosphate => Glucose 6-phosphate; activated by Glucose 1,6-bisphosphate; cofactor Mg2+; rate law Ping Pong; pH 7.4, 23 °C; concentration(Glucose 1-phosphate) 1e-05 to 5e-05 M, concentration(Mg2+) 0.001 M, concentration(Glucose 1,6-bisphosphate) 1e-06 to 5e-06 M, Km(Glucose 1,6-bisphosphate) 1.82e-06 M
  - Glucose 1-phosphate => Glucose 6-phosphate; activated by Glucose 1,6-bisphosphate; cofactor Mg2+; rate law Ping Pong; pH 7.4, 25 °C; concentration(Mg2+) 0.001 M, concentration(Glucose 1,6-bisphosphate) 1e-06 to 5e-06 M, Km(Glucose 1,6-bisphosphate) 1.43e-06 M, concentration(Glucose 1-phosphate) 1e-05 to 5e-05 M
  - Glucose 1-phosphate => Glucose 6-phosphate; activated by Glucose 1,6-bisphosphate; cofactor Mg2+; rate law Ping Pong; pH 7.4, 25 °C; concentration(Glucose 1-phosphate) 1e-05 to 5e-05 M, concentration(Glucose 1,6-bisphosphate) 1e-06 to 5e-06 M, Km(Glucose 1,6-bisphosphate) 2.86e-06 M, concentration(Mg2+) 0.005 M
  - Glucose 1-phosphate => Glucose 6-phosphate; activated by Glucose 1,6-bisphosphate; cofactor Mg2+; rate law Ping Pong; pH 7.4, 30 °C; concentration(Glucose 1,6-bisphosphate) 2e-07 to 5e-06 M, concentration(Mg2+) 0.001 M, Km(Glucose 1,6-bisphosphate) 2.62e-06 M, concentration(Glucose 1-phosphate) 8e-06 to 8e-05 M
  - Glucose 1-phosphate => Glucose 6-phosphate; activated by Glucose 1,6-bisphosphate; cofactor Mg2+; rate law Ping Pong; pH 7.4, 30 °C; concentration(Glucose 1,6-bisphosphate) 2e-07 to 5e-06 M, concentration(Glucose 1-phosphate) 8e-06 to 8e-05 M, concentration(Mg2+) 0.001 M, Km(Glucose 1,6-bisphosphate) 2.5e-06 M
Triticum aestivum: phosphoglucomutase (EC 5.4.2.2).
  - Glucose 1-phosphate => Glucose 6-phosphate; rate law Michaelis-Menten; pH 8, 25 °C; Activation constant(Glucose 1,6-bisphosphate) 3.78e-06 ± 3.6e-07 M, Km(Glucose 1-phosphate) 0.000122 ± 9e-06 M, concentration(Glucose 1-phosphate) 0 to 0.0015 M, concentration(Glucose 1,6-bisphosphate) 1.5e-05 M
Triticum aestivum: phosphoglucomutase (EC 5.4.2.2), PGM (Q8VX48). Source: Molecular and biochemical characterization of cytosolic phosphoglucomutase in wheat endosperm (Triticum aestivum L. cv. Axona) (PMID 12709481).
  - Glucose 1-phosphate => Glucose 6-phosphate; tissue endosperm; cofactor Glucose 1,6-bisphosphate; rate law Michaelis-Menten; pH 8, 25 °C; Km(Glucose 1-phosphate) 9.97e-05 ± 1e-06 M, Activation constant(Glucose 1,6-bisphosphate) 4.47e-06 ± 3.1e-07 M, concentration(Glucose 1,6-bisphosphate) 1.5e-05 M, concentration(Glucose 1-phosphate) 0 to 0.0015 M